Source: MetaCyc pathway diagram

Processes:
1. methylamine + H2O + 2 an oxidized amicyanin => formaldehyde + ammonium + 2 H+ + 2 a reduced amicyanin
   catalysed by: methylamine dehydrogenase (methylamine dehydrogenase small subunit, methylamine dehydrogenase large subunit) (needs or is activated by tryptophan tryptophylquinone [outer membrane-bounded periplasmic space]) (inhibited by isoniazid [outer membrane-bounded periplasmic space], cuprizone [outer membrane-bounded periplasmic space], semicarbazide [outer membrane-bounded periplasmic space], Hg2+ [outer membrane-bounded periplasmic space]); MADH (MauB, MauA) (needs or is activated by tryptophan tryptophylquinone [outer membrane-bounded periplasmic space]) (inhibited by semicarbazide [outer membrane-bounded periplasmic space], hydrazine [outer membrane-bounded periplasmic space], hydroxylamine [outer membrane-bounded periplasmic space]); MADH (MauA, MauB); MADH (MauA, MauB) (needs or is activated by tryptophan tryptophylquinone [outer membrane-bounded periplasmic space]) (inhibited by cuprizone [outer membrane-bounded periplasmic space], isoniazid [outer membrane-bounded periplasmic space], semicarbazide [outer membrane-bounded periplasmic space], Hg2+ [outer membrane-bounded periplasmic space]); MADH (MadA, MadB) (needs or is activated by tryptophan tryptophylquinone [outer membrane-bounded periplasmic space]) (inhibited by semicarbazide [outer membrane-bounded periplasmic space])

This is the pathway methylamine degradation I

Identifier: PWY-6967
